Post-chaperonin tubulin folding pathway

Organism: Homo sapiens
Source: Reactome R-HSA-389977; GO: post-chaperonin tubulin folding pathway (GO:0007023)

Alpha and beta tubulin folding intermediates are formed through ATP-dependent interaction with TriC/CCT. In order to form a functional heterodimer, these folding intermediates undergo a series of interactions with five proteins: (cofactors A-E) following release from TriC/CCT (reviewed in Cowan and Lewis et al., 2001). These interactions are described in the reactions below. Ultimately, alpha tubulin, when associated with cofactor E, interacts with cofactor D-bound beta-tubulin. The entry of cofactor C into this complex results in the discharge of native heterodimer triggered by GTP hydrolysis in beta tubulin (Tian et al., 1997).
PMID: 11868281, 17709011, 9265649

Part of: Protein folding

Steps in order:

Step 1. alpha-tubulin:GTP + Cofactor B -> alpha-tubulin:GTP: Cofactor B
GTP-alpha-tubulin folding intermediate + TBCB => Cofactor B:GTP-alpha tubulin
Location: cytosol
Quasi-native alpha-tubulin folding intermediates generated via ATP-dependent interaction with CCT (Tian et al., 1995) are captured in a reversible reaction by cofactors B and/or E (Tian et al., 1997), forming the tubulin intermediate/cofactor complexes Factor B:alpha tubulin or Factor E:alpha tubulin.
Where:
  GTP-alpha-tubulin folding intermediate = complex of GTP, alpha-tubulin folding intermediate
  alpha-tubulin folding intermediate = any of TUBA1A folding intermediate, TUBA1B folding intermediate, TUBA1C folding intermediate, TUBA3C/3D folding intermediate, TUBA3E folding intermediate, TUBA4A folding intermediate, TUBA4B folding intermediate, TUBA8 folding intermediate, TUBAL3 folding intermediate
  TUBA3C/3D folding intermediate = any of TUBA3C folding intermediate, TUBA3D folding intermediate
  Cofactor B:GTP-alpha tubulin = complex of GTP-alpha-tubulin folding intermediate, TBCB
PMID: 7592580, 9265649
Follows, from another pathway: Hydrolysis of ATP and release of tubulin folding intermediate from CCT/TriC (in Formation of tubulin folding intermediates by CCT/TriC)
Next: step 2

Step 2. alpha-tubulin:GTP:Cofactor B +Cofactor E -> alpha-tubulin:GTP: Cofactor E +Cofactor B
TBCE + Cofactor B:GTP-alpha tubulin => Cofactor E:GTP-alpha tubulin folding + TBCB
Location: cytosol
The factor B:alpha tubulin complex act as a reservoir capable of accepting or delivering alpha tubulin to cofactor E (Tian et al., 1997). In the reverse reaction, cofactor B may displace cofactor E in the cofactor E:alpha tubulin complex.
Where:
  Cofactor E:GTP-alpha tubulin folding = complex of GTP-alpha-tubulin folding intermediate, TBCE
PMID: 9265649
Next: step 7

Step 3. Beta-tubulin:GTP + Cofactor A -> Beta-tubulin:GTP: Cofactor A
GTP:beta-tubulin folding intermediate + TBCA => cofactor A:GTP:beta-tubulin folding intermediate
Location: cytosol
Beta-tubulin folding intermediates generated via ATP-dependent interaction with TriC/CCT are captured by tubulin-specific chaperones A and D (TBCA and TBCD) (Tian et al. 1996, Tian et al. 1997) in a reversible reaction forming tubulin intermediate/cofactor complexes Factor A:beta tubulin or Factor D:beta tubulin. TBCD is involved in the tubulin-folding pathway, acting as a GTPase activating protein (GAP) for beta-tubulin. The ADP-ribosylation factor-like protein 2 (ARL2) is able to down-regulate TBCD specifically, thus preventing microtuble disruption (Bhamidipati et al. 2000, Tian et al. 2010).
Where:
  GTP:beta-tubulin folding intermediate = complex of GTP, beta-tubulin folding intermediate
  beta-tubulin folding intermediate = any of TUBB1 folding intermediate, TUBB2A folding intermediate, TUBB2B folding intermediate, TUBB4B folding intermediate, TUBB3 folding intermediate, TUBB4A folding intermediate, TUBB6 folding intermediate
  cofactor A:GTP:beta-tubulin folding intermediate = complex of GTP:beta-tubulin folding intermediate, TBCA
PMID: 8706133, 9265649
Follows, from another pathway: Hydrolysis of ATP and release of tubulin folding intermediate from CCT/TriC (in Formation of tubulin folding intermediates by CCT/TriC)
Next: step 4

Step 4. Beta-tubulin:GTP: Cofactor A+ Cofactor D -> Beta-tubulin:GTP:Cofactor D + Cofactor A
TBCD + cofactor A:GTP:beta-tubulin folding intermediate => Cofactor D:GTP:beta tubulin + TBCA
Location: cytosol
Factor A:beta tubulin complex act as a reservoir capable of accepting or delivering its target tubulin protein to cofactor D (Tian et al., 1997). In the reverse reaction, Cofactor A may displace cofactor D in a cofactor D:beta tubulin complex.
Where:
  Cofactor D:GTP:beta tubulin = complex of GTP:beta-tubulin folding intermediate, TBCD
PMID: 9265649
Next: step 7

Step 5. Beta-tubulin:GTP + Cofactor D -> Beta-tubulin:GTP: Cofactor D
GTP:beta-tubulin folding intermediate + TBCD => Cofactor D:GTP:beta tubulin
Location: cytosol
Inhibited by: ARL2
Beta-tubulin folding intermediates generated via ATP-dependent interaction with TriC/CCT are captured by tubulin-specific chaperones A and D (TBCA and TBCD) (Tian et al. 1996, Tian et al. 1997) in a reversible reaction forming tubulin intermediate/cofactor complexes Factor A:beta tubulin or Factor D:beta tubulin. TBCD is involved in the tubulin-folding pathway, acting as a GTPase activating protein (GAP) for beta-tubulin. The ADP-ribosylation factor-like protein 2 (ARL2) is able to down-regulate TBCD specifically, thus preventing microtuble disruption (Bhamidipati et al. 2000, Tian et al. 2010).
PMID: 8706133, 20740604, 10831612, 9265649
Follows, from another pathway: Hydrolysis of ATP and release of tubulin folding intermediate from CCT/TriC (in Formation of tubulin folding intermediates by CCT/TriC)
Next: step 7

Step 6. alpha-tubulin:GTP + Cofactor E -> alpha-tubulin:GTP:Cofactor E
GTP-alpha-tubulin folding intermediate + TBCE => Cofactor E:GTP-alpha tubulin folding
Location: cytosol
Quasi-native alpha-tubulin folding intermediates generated via ATP-dependent interaction with CCT (Tian et al., 1995) are captured in a reversible reaction by cofactors B and/or E (Tian et al., 1997), forming the tubulin intermediate/cofactor complexes Factor B:alpha tubulin or Factor E:alpha tubulin.
PMID: 7592580, 9265649
Follows, from another pathway: Hydrolysis of ATP and release of tubulin folding intermediate from CCT/TriC (in Formation of tubulin folding intermediates by CCT/TriC)
Next: step 7

Step 7. Beta-tubulin:GTP:Cofactor D+alpha-tubulin:GTP:Cofactor E-> Beta-tubulin:GTP:Cofactor D:alpha-tubulin:GTP:Cofactor E
Cofactor E:GTP-alpha tubulin folding + Cofactor D:GTP:beta tubulin => beta tubulin:GTP: Cofactor D:alpha tubulin:GTP:Cofactor E
Location: cytosol
Factor E:alpha tubulin and Factor D:beta tubulin interact with each other in a reversible reaction to form the complex (Factor E alpha tubulin:Factor D:beta tubulin) (Tian et al., 1997).
Where:
  beta tubulin:GTP: Cofactor D:alpha tubulin:GTP:Cofactor E = complex of Cofactor E:GTP-alpha tubulin folding, Cofactor D:GTP:beta tubulin
PMID: 9265649
Next: step 8

Step 8. Beta-tubulin:GTP:Cofactor D:alpha-tubulin:GTP:Cofactor E+ Cofactor C-> Beta-tubulin:GTP:Cofactor D:alpha-tubulin:GTP:Cofactor E:Cofactor C
beta tubulin:GTP: Cofactor D:alpha tubulin:GTP:Cofactor E + TBCC => beta-tubulin:GTP:Cofactor D:alpha-tubulin:GTP:Cofactor E : Cofactor C
Location: cytosol
Entry of cofactor C to the factor E:alpha tubulin: factor D:beta tubulin complex generates the active alpha:beta-supercomplex (Tian et al., 1997).
Where:
  beta-tubulin:GTP:Cofactor D:alpha-tubulin:GTP:Cofactor E : Cofactor C = complex of beta tubulin:GTP: Cofactor D:alpha tubulin:GTP:Cofactor E, TBCC
PMID: 9265649
Next: step 9

Step 9. Beta-tubulin:GTP:Cofactor D:alpha-tubulin:GTP:Cofactor E:Cofactor C-> Beta-tubulin:GDP :alpha-tubulin:GTP heterodimer +Cofactor E+ Cofactor D+ Cofactor C+ Pi
beta-tubulin:GTP:Cofactor D:alpha-tubulin:GTP:Cofactor E : Cofactor C => TBCE + TBCD + Pi + TBCC + alpha-beta heterodimer
Location: cytosol
Beta tubulin within the active (Factor E:alpha tubulin: Factor D:beta tubulin:Factor C )-supercomplex hydrolyzes GTP. This results in the dissociation of the complex and the release of the native tubulin heterodimer (Tian et al., 1997).
Where:
  alpha-beta heterodimer = complex of native alpha tubulin-GTP, native beta-tubulin:GTP
  native alpha tubulin-GTP = complex of alpha-tubulin, GTP
  alpha-tubulin = any of TUBA1A, TUBA1B, TUBA1C, TUBA3C/3D, TUBA3E, TUBA4A, TUBA4B, TUBA8, TUBAL3
  TUBA3C/3D = any of TUBA3C, TUBA3D
  native beta-tubulin:GTP = complex of beta tubulin, GTP
  beta tubulin = any of TUBB3, TUBB4A, TUBB4B, TUBB2A, TUBB1, TUBB2B, TUBB6
PMID: 9265649

Members (23): ARL2, TBCA, TBCB, TBCC, TBCD, TBCE, TUBA1A, TUBA1B, TUBA1C, TUBA3C, TUBA3D, TUBA3E, TUBA4A, TUBA4B, TUBA8, TUBAL3, TUBB1, TUBB2A, TUBB2B, TUBB3, TUBB4A, TUBB4B, TUBB6